Pathway: pyridoxal 5'-phosphate biosynthesis
Organism: Saccharolobus islandicus (strain Y.N.15.51 / Yellowstone #2) (Sulfolobus islandicus)

Class: Cofactor biosynthesis

Member: Pyridoxal 5'-phosphate synthase subunit PdxS, gene pdxS (YN1551_1273), UniProt C3NGV8, EC 4.3.3.6
  aldehydo-D-ribose 5-phosphate + D-glyceraldehyde 3-phosphate + L-glutamine = pyridoxal 5'-phosphate + L-glutamate + phosphate + 3 H2O + H(+) [RHEA:31507]
  Function: Catalyzes the formation of pyridoxal 5'-phosphate from ribose 5-phosphate (RBP), glyceraldehyde 3-phosphate (G3P) and ammonia. The ammonia is provided by the PdxT subunit. Can also use ribulose 5-phosphate and dihydroxyacetone phosphate as substrates, resulting from enzyme-catalyzed isomerization of RBP and G3P, respectively.
  Evidence for the pathway: by sequence model
Member: Pyridoxal 5'-phosphate synthase subunit PdxT, gene pdxT (YN1551_1274), UniProt C3NGV9, EC 4.3.3.6, 3.5.1.2
  aldehydo-D-ribose 5-phosphate + D-glyceraldehyde 3-phosphate + L-glutamine = pyridoxal 5'-phosphate + L-glutamate + phosphate + 3 H2O + H(+) [RHEA:31507]
  L-glutamine + H2O = L-glutamate + NH4(+) [RHEA:15889]
  Function: Catalyzes the hydrolysis of glutamine to glutamate and ammonia as part of the biosynthesis of pyridoxal 5'-phosphate. The resulting ammonia molecule is channeled to the active site of PdxS.
  Evidence for the pathway: by sequence model
